Pathway figure: Schematic representations of the effects of iron chelation on CRC pathogenesis and progression
Paper: The Role of Iron Chelation Therapy in Colorectal Cancer: A Systematic Review on Its Mechanisms and Therapeutic Potential. Gihani Vidanapathirana, et al. Cancer Med. 2025 Jul;14(13). PMC12224056, F3
Candidate Homo sapiens genes, from OCR of the figure and alias matching: CTNNB1, APC, ATM, ATR, MDM2, NDRG1, ROCK1, CDH1

Caption: Schematic representations of the effects of iron chelation on CRC pathogenesis and progression. (a) Modulations in the Wnt/β‐catenin signaling pathway. Reproduced via Biorender from Ref. [100] with permission under a Creative Commons Attribution Licence (CC‐BY) copyright the authors[2020] (b) Upregulation of the p53 signaling pathway. Reproduced via Biorender from Ref [101] with permission under a Creative Commons Attribution Licence (CC‐BY) copyright the authors [2021]. (c) Alterations in autophagy (d) Upregulation of NDRG1. Reproduced via Biorender from Ref. [102] with permission copyright the authors [2013]
